ZntR regulon
Klebsiella pneumoniae subsp. pneumoniae MGH 78578, RegPrecise 3

Biological process: Zinc resistance
Effector: Zinc ion, (Zn2+)
Regulator family: MerR
Regulator locus tag: KPN_03692
Regulog: ZntR - Enterobacteriales
Regulator type: Transcription factor
Regulation mode: activator
Size: 1 genes in 1 operons
Method: comparative genomics reconstruction; positions are relative to the first gene's start codon

Regulated operons:
- zntA. Site: ACTCTGGAGTCGACTCCAGAGT at -67 (score 7.7). Genes: zntA (KPN_03835): Lead, cadmium, zinc and mercury transporting ATPase (EC 3.6.3.3) (EC 3.6.3.5); Copper-translocating P-type ATPase (EC 3.6.3.4).
